SWD2 (SGD:S000001501)
Organism: Saccharomyces cerevisiae S288C
Type: Gene Ontology causal activity model

Annotated activities:
- SWD2 acts in telomere maintenance [mutant phenotype: PMID 15146080]
- SWD2 acts in mRNA 3'-end processing [mutant phenotype: PMID 15146080]
- SWD2 acts in sno(s)RNA 3'-end processing [mutant phenotype: PMID 15146080]
Other statements:
- SWD2 (contributes to histone H3K4 methyltransferase activity) [direct assay: PMID 11805083]
- SWD2 (part of Set1C/COMPASS complex) [physical interaction: PMID 11752412]
- SWD2 (part of mRNA cleavage and polyadenylation specificity factor complex) [direct assay: PMID 12819204]